SynGO synapse annotation of Gsk3b
Organism: Rattus norvegicus
Type: Gene Ontology causal activity model
Rationale: Fig 5, Overexpression of constitutively active S9A-GSK3B reduces dendritic PSD-95 and surface GluA1 Literal: "To investigate whether GSK-3beta, which can phosphorylate T19, affects endogenous PSD-95 distribution, we transfected either wild-type GSK-3beta or constitutively active (S9A) or KD (K85M/K86I) mutants of GSK-3beta in cultured hippocampal neurons and imaged the cells 2 d later (DIV 16 +/- 2). Overexpression of constitutively active GSK-3beta -S9A caused a 35% drop in the total intensity of PSD-95 staining in dendrites (Fig. 5A,B) as well as a decrease in surface GluA1 staining by 50% compared with neighboring untransfected neurons (Fig. 5C,D). KD-GSK-3beta had no effect on dendritic PSD-95 staining intensity or surface GluA1 (Fig. 5A-D). We found that overexpressing wild-type GSK-3beta did not significantly affect PSD-95 or surface GluA1 staining (Fig. 5A,B), likely due to GSK-3beta activity being suppressed by S9 phosphorylation under basal culture conditions (Fig. 2). These data are consistent with GSK-3beta phosphorylation reducing synaptic stability of PSD-95, leading to lower levels of PSD-95 in PSDs and reduced surface AMPA receptors." Fig. 6, Overexpression of T19A-PSD-95 that that cannot be phosphorylated by GSK3B prevents S9A-GSK3B-induced loss of PSD-95 and surface GluA1. Literal "Are the effects of S9A-GSK-3beta overexpression on PSD-95 and GluA1 specifically due to phosphorylation of T19? To address this question, we tested whether the effects of S9A-GSK-3beta can be blocked by overexpression of T19A-PSD-95 (Fig. 6A,B). In control neurons transfected with WT-PSD-95-EGFP, S9A-GSK-3beta overexpression caused a slight but significant decrease of EGFP intensity in spines (20%; Fig. 6C) and a 40% reduction in surface GluA1 immunostaining (Fig. 6D). In neurons cotransfected with mutant T19A-PSD-95-EGFP, overexpression of S9AGSK-3beta had no significant effect on PSD-95 or surface GluA1 (Fig. 6C,D). This ability of the T19A mutant overexpression to protect against GSK-3beta-induced reduction of dendritic PSD-95 and surface GluA1 supports the hypothesis that the effects of GSK-3beta on PSD-95 are mainly through phosphorylation of the T19 residue." Fig. 7D and E, RNAi knockdown of GSK3B reduces NMDA-induced loss of synaptic PSD-95. Literal: "In neurons (DIV 16+/-3) transfected with GSK-3beta shRNA and beta-gal marker, there was no significant effect on mean intensity of PSD-95 staining under basal conditions, compared with luciferase shRNA-transfected control neurons. Treatment with NMDA (75 micom, 10 min) resulted in 35% reduction in mean immunofluorescence staining intensity of dendritic PSD-95 in control neurons transfected with Luciferase shRNA (Fig. 7D,E). Notably, total PSD-95 protein levels were unaffected by NMDA treatment, as assayed by Western blotting (Fig. 2A). However, in neurons transfected with GSK-3beta shRNA, the NMDA-induced reduction of dendritic PSD-95 staining intensity was significantly curtailed (Fig. 7E), indicating that GSK-3beta is required for the loss of PSD-95 from synapses following NMDA stimulation." Fig. 11D. Overexpression of PSD-95-T19A that cannot be phosphorylated by GSK3B in CA1 pyramidal neurons blocks induction of LTD. Literal: "Cultured hippocampal slices at DIV 3-5 were biolistically transfected with PSD-95, T19A-PSD-95, or T19DPSD-95, plus EGFP to mark the transfected cells. Simultaneous paired recordings of EPSCs were obtained 3 d post-transfection from neighboring untransfected and transfected CA1 pyramidal neurons.... Because GSK3-beta activity is primarily implicated in synaptic depression (Peineau et al., 2007), we examined LTD induced at Schaffer collateral-CA1 synapses by a pairing protocol. The normalized magnitude of LTD in neurons transfected with wild-type PSD-95 or PSD-95-T19D was similar to neighboring untransfected cells (50%; Fig. 11D). However, LTD induction was inhibited in cells overexpressing the mutant PSD-95-T19A, with the magnitude of depression only reaching 20%of untransfected cells (Fig. 11D). These results suggest that T19 phosphorylation of PSD-95 is necessary for the normal induction of LTD." 9/11/2017 Pim - The 'modification' variant was selected because the remodelling is shown to operate in stimuli that induce LTD.. Experimental description: Rat hippocampal neurons are used for the biochemical and morphological experiments. Literal from M6M "Cell culture and transfection. Hippocampal neurons were prepared from E18-E19 rats as described previously (Kim et al., 2007)," 9/11/2017 Pim - Over-expressed GSK3beta was of rat species; "Rat GSK-3β cDNA was cloned from rat brain Match-Maker Yeast-two hybrid library (Clonetech) "

Annotated activities:
1. activity of Gsk3b [PMID 23864697]
   part of: regulation of modification of postsynaptic structure (occurs in glutamatergic synapse (part of hippocampal formation)) [PMID 23864697]
2. activity of Gsk3b [PMID 23864697]
   part of: regulation of modification of postsynaptic structure (occurs in Schaffer collateral - CA1 synapse) [PMID 23864697]

Gene products: Gsk3b